Possible Homo sapiens genes, matched automatically to the figure's text: TNF, TLR1, TLR3, TLR4, TLR5, TLR6, TLR8, TLR9, TLR2, TLR7, TLR10, MAPK14, MAPK3, MAPK8, MAPK11, MAPK13, MAPK12, MAPK1, MAPK9, MAPK10, NFKB1, NFKB2, REL, RELA, RELB, NLRP3, IL18

Caption: NLRP3 inflammasome signalling cascade. This cascade is separated into three stages, which are transcriptional priming, post‐translational modification, and activation. During the transcriptional priming stage, PAMPs or DAMPs bind to TLR or TNF induce the first signal, which subsequently initiates the NF‐ᴋB/MAPK signalling pathway that upregulates NLRP3, pro‐IL‐1β and pro‐IL‐18. In parallel, the first signal also triggers JNK‐mediated ASC phosphorylation and LUBAC‐mediated NLRP3 ubiquitination, which are essential for post‐translational modification of the NLRP3 receptor. The third activation stage is initiated when there is K+ efflux, mitochondrial stress or lysosomal damage occurs in the cytoplasm. These events generate another signal that activates the primed NLRP3 receptor, which then initiates NLRP3 inflammasome complex assembly. The inflammasome complex then promotes the conversion of inactive caspase‐1 to active caspase‐1, which then cleaves pro‐IL‐1β and pro‐IL‐18 into active IL‐1β and IL‐18. Both IL‐1β and IL‐18 then initiate inflammation. ASC, Apoptosis‐associated Speck‐like protein containing a CARD; DAMP, Danger‐Associated Molecular Pattern; IL‐1β, Interleukin 1β; IL‐18, Interleukin 18; JNK, c‐Jun N‐terminal kinase; K+, Potassium Ion; LUBAC, Linear Ubiquitin Assembly Complex; MAPK, Mitogen‐Activated Protein Kinase; NF‐kB, Nuclear Factor Kappa‐light‐chain‐enhancer of activated B cell; NLRP3, NLR family pyrin domain containing 3; PAMP, Pathogen‐Associated Molecular Pattern; ROS, Reactive Oxygen Species; TLR, Toll‐Like Receptor; TNF, Tumor Necrosis Factor; TNFR, TNF Receptor.
Paper: The complex interplay between endoplasmic reticulum stress and the NLRP3 inflammasome: a potential therapeutic target for inflammatory disorders. Wai Chin Chong, et al. Clin Transl Immunology. 2021;10(2):e1247. PMC7878118, Figure 1
Pathway figure: NLRP3 inflammasome signalling cascade
